# Tmem67
Organism: Mus musculus
Protein name: Meckelin

Ligands in cell-cell communication lists:
- Tctn1 (Tectonic-1): listed by Baccin 2020, Cain 2020, CellTalkDB, LIANA mouse consensus, Skelly 2018; secreted ligand; curators' verdict: not expressed; PMID 21725307
- Wnt5a (Protein Wnt-5a): listed by ConnectomeDB2025; inferred from the human pair; PMID 26035863